Enzyme: DAPK1 (death associated protein kinase 1)
Organism: Homo sapiens
Source: iPTMnet

Substrates (phosphorylation sites) (14):
- STX1A (syntaxin 1A): S188 (HPRD); S188 (neXtProt); S188 (SIGNOR); S188 (UniProt); PMID 12730201
- TPM1 (tropomyosin 1): S283 (neXtProt); S283 (SIGNOR); S283 (UniProt); PMID 17895359
- DAPK3 (death associated protein kinase 3): S309 (neXtProt); S311 (neXtProt); S312 (neXtProt); S318 (neXtProt); S326 (neXtProt); T299 (neXtProt); S309 (UniProt); S311 (UniProt); S312 (UniProt); S318 (UniProt); S326 (UniProt); T299 (UniProt); PMID 15367680
- CDKN1A (cyclin dependent kinase inhibitor 1A): S146 (neXtProt); PMID 17297916
- PIN1 (peptidylprolyl cis/trans isomerase, NIMA-interacting 1): S71 (neXtProt); S71 (UniProt); PMID 21497122
- BECN1 (beclin 1): T119 (neXtProt); T119 (SIGNOR); T119 (UniProt); PMID 19180116, 19395874
- MYL12A (myosin light chain 12A): S19 (neXtProt); S19 (SIGNOR); T18 (SIGNOR); PMID 11485996
- TP53 (tumor protein p53): S20 (neXtProt); S20 (SIGNOR); T18 (SIGNOR); PMID 17297916, 17339337
- GRIN2B (glutamate ionotropic receptor NMDA type subunit 2B): S1303 (neXtProt); PMID 20141836
- CAMKK2 (calcium/calmodulin dependent protein kinase kinase 2): S511 (neXtProt); S511 (SIGNOR); PMID 15209507
- DAPK1 (death associated protein kinase 1): S308 (HPRD); S308 (neXtProt); S313 (neXtProt); S308 (SIGNOR); S308 (UniProt); PMID 11579085
- MYL9 (myosin light chain 9): S20 (UniProt); PMID 11942626
- RPS6 (ribosomal protein S6): S235 (neXtProt); S235 (UniProt); S236 (UniProt); PMID 17087515, 17360704
- MCM3 (minichromosome maintenance complex component 3): S160 (neXtProt); S160 (SIGNOR); PMID 18283219
